Capn3 (MGI:MGI:107437)
Organism: Mus musculus
Type: Gene Ontology causal activity model

Annotated activities:
- Capn3 has calcium-dependent cysteine-type endopeptidase activity [direct assay: PMID 15138196]
- Capn3 acts causally upstream of or within myofibril assembly [mutant phenotype: PMID 15138196]
- Capn3 acts causally upstream of or within proteolysis [direct assay: PMID 15138196]
- Capn3 acts causally upstream of or within negative regulation of skeletal muscle cell differentiation (occurs in myoblast) [mutant phenotype: PMID 23300487]
- Capn3 acts causally upstream of or within sarcomere organization [mutant phenotype: PMID 15138196]
- Capn3 has protein binding [physical interaction: PMID 15138196]
- Capn3 has protein binding; input Dysf [physical interaction: PMID 20405035]
- Capn3 has protein binding; input Ttn [physical interaction: PMID 14741210]